Possible Homo sapiens genes, matched automatically to the figure's text: TLR4, TLR9, TLR5, TIRAP, MYD88, FOS, JUN, REL, ECSIT
Possible Mus musculus genes, matched automatically to the figure's text: Tlr4, Tlr9, Tlr5, Tirap, Myd88, Fos, Jun, Rel, Ecsit

Caption: TLR signaling pathways in humans and C. farreri. (A) Human TLR signaling pathways. This panel illustrates the canonical TLR signaling cascades in humans, including both cell surface and endosomal receptors. Recognition of PAMPs from viruses, fungi, and bacteria activates TLRs, leading to recruitment of adaptor proteins such as MyD88, TRIF, TIRAP, and TRAM. Downstream signaling involves IRAKs, TRAFs, TAK1, the IKK complex, and MAPKs, culminating in the activation of transcription factors NF-κB, AP-1, and IRFs, which translocate to the nucleus to induce cytokine gene expression. Phosphorylation and ubiquitination events, as well as receptor internalization, are indicated. This panel is adapted from (55) and serves as a reference for vertebrate TLR signaling. (B) Putative TLR signaling pathways in C. farreri. This panel depicts the partially characterized TLR signaling in the mollusk C. farreri. Known components include TLR receptors, adaptor proteins (MyD88, TIRAP, TRAM, TICAM2), IRAKs, TRAFs, ECSIT, TAB1/2, and IKK, leading to NF-κB activation and cytokine production. Solid arrows represent interactions supported by experimental evidence, while dashed arrows indicate putative or indirect interactions. Pathway components were inferred based on two previous studies (10, 56). Abbreviations: PAMPs, pathogen-associated molecular patterns; NF-κB, nuclear factor kappa B; IRF, interferon regulatory factor; AP-1, activator protein 1; IKK, IκB kinase complex; MAPKs, mitogen-activated protein kinases; TRAF, TNF receptor-associated factor; IRAK, IL-1 receptor-associated kinase; TAK1, transforming growth factor-β-activated kinase 1; ECSIT, evolutionarily conserved signaling intermediate in Toll pathways; TAB, TAK1-binding protein
Paper: Systematic review of structural and immunological features of mollusk toll-like receptors in aquaculture context. Hongyu Li, et al. Front Immunol. 2025;16(NA). PMC12521104, F3
Pathway figure: TLR signaling pathways in humans and C
